Organism: Talaromyces verruculosus TPU1311
Core enzymes: chimeric TS

Genes, in cluster order
- PvCPS (BBF88128.1; 963 aa, +): terpene synthase PvCPS

References: PMID 28869716, doi:10.1002/cbic.201700445

The cluster makes copalyl diphosphate (FunBGCs FBGC00429).